Relations of Homo sapiens CCDC14 in Comparative Toxicogenomics Database, through Pathway Commons

CCDC14 is affected by 2-methylcholine [PMID 21179406]; Enterolactone [PMID 19167446]; FR900359 [PMID 37730182]; Resveratrol [PMID 19167446]; aflatoxin B1 [PMID 27153756]; all-trans-retinoic acid [PMID 33167477]; aristolochic acid A [PMID 33212167]; atrazine [PMID 22378314]; benzo[a]pyrene [PMID 27901495]; bisphenol A [PMID 25047013, 25181051, 31601247, 32156529, 33221593]; calcitriol [PMID 21592394]; cobalt dichloride [PMID 19320972]; copper(II) sulfate [PMID 19549813]; coumestrol [PMID 19167446]; cyclosporin A [PMID 25562108]; dicrotophos [PMID 28302478]; doxorubicin [PMID 29803840]; fulvestrant [PMID 31601247]; hydrogen peroxide [PMID 18951874, 21179406]; methyl methanesulfonate [PMID 23649840]; ouabain [PMID 16412265]; paracetamol [PMID 21420995, 22230336, 33387578]; perfluorooctane-1-sulfonic acid [PMID 27153767]; sunitinib [PMID 31533062]; testosterone [PMID 21592394, 33359661].
CCDC14 is affected by valproic acid [PMID 23179753, 29154799].